Relations of Homo sapiens PROM2 in Comparative Toxicogenomics Database, through Pathway Commons
Pathway Commons computed the links between genes from records about chemicals. Many just mean that two genes share a chemical or a treatment in the cited papers.

PROM2 has its expression controlled by TGFB1 [PMID 30165855].
PROM2 is affected by 17beta-estradiol [PMID 30165855]; Arsenic [PMID 25304211]; CGP 52608 [PMID 28238834]; Nicotine [PMID 23825647]; Resveratrol [PMID 19167446]; aflatoxin B1 [PMID 30157460]; all-trans-retinoic acid [PMID 21934132]; benzo[a]pyrene [PMID 27901495]; bis(2-chloroethyl) sulfide [PMID 19845377, 25102026]; calcitriol [PMID 26485663]; coumestrol [PMID 19167446]; gold molecular entity [PMID 34973136]; hydralazine [PMID 17183730]; iron dichloride [PMID 35984750]; sodium arsenite [PMID 24570342]; sulforaphane [PMID 31838189]; sunitinib [PMID 31533062]; testosterone [PMID 33359661]; valproic acid [PMID 17183730, 29154799].
PROM2 is in a complex with RORA.